Caption: Mechanism of study on the intervention effect of Epimedium sagittatum Maxim (EPI) on adriamycin nephropathy in rats. EPI can improve podocyte injury, reduce inflammatory response, improve oxidative stress injury and inhibit apoptosis in rats with adriamycin nephropathy, and its mechanism may be related to PI3K/AKT signaling pathway, icariin may be the pharmacodynamic substance responsible for this effect.
Paper: Epimedium sagittatum Maxim ameliorates adriamycin‐induced nephropathy by restraining inflammation and apoptosis via the PI3K/AKT signaling pathway. Ru Wang, et al. Immun Inflamm Dis. 2023 Jun;11(6):e904. PMC10266158, F10
Pathway figure: Epimedium sagittatum Maxim ameliorates adriamycin‐induced nephropathy by restraining inflammation and apoptosis via the PI3K/AKT signaling pathway
